YKT6: pathway-derived functional interactions
Reactome functional interaction network. Organism: Homo sapiens.

- YKT6 is acted on by [activation] RAB33B.
- YKT6 is functionally linked, without direction, to [same complex, shared input] ACTR10, ACTR1A, ANK1, ANK2, ANK3, ARCN1, ARF4, ARFGAP1, ARFGAP2, ARFGAP3, BET1, BET1L, CAPZA1, CAPZA2, CAPZA3, CAPZB, CD55, CD59, COG1, COG2, COG3, COG4, COG5, COG6, COG7, COG8, COPA, COPB1, COPB2, COPE, COPG1, COPG2, COPZ1, COPZ2, CUX1, DCTN1, DCTN2, DCTN3, DCTN4, DCTN5, DCTN6, DYNC1H1, DYNC1I1, DYNC1I2, DYNC1LI1, DYNC1LI2, DYNLL1, DYNLL2, FOLR1, GBF1, GOLGA2, GOLGA5, GOLGB1, GOLIM4, GORASP1, GOSR1, GOSR2, INS, KDELR1, NAPA, NSF, RAB1B, SPTA1, SPTAN1, SPTB, SPTBN1, SPTBN2, SPTBN4, SPTBN5, STX5, TMED10, TMED2, TMED3, TMED7, TMED9, TMEM115, USO1.